ModelSEED biochemistry: reactions without an EC number (Primary Database) (part 87 of 108)

21104 reactions.

O2 + 2 H+ + Donor-H2 + chermesin D <=> H2O + Sulfur-Acceptors + asnovolin I
  67048, rxn56227; Rhea 67048, 67049, 67050, 67051; not balanced as written (CI:-2)
O2 + 2 H+ + Donor-H2 + asnovolin J <=> H2O + Sulfur-Acceptors + asnovolin A
  67052, rxn56228; Rhea 67052, 67053, 67054, 67055; not balanced as written (CI:-2)
S-Adenosyl-L-methionine + chermesin D <=> S-Adenosyl-homocysteine + chermesin D methyl ester
  67056, rxn56229; Rhea 67056, 67057, 67058, 67059
S-Adenosyl-L-methionine + asnovolin I <=> S-Adenosyl-homocysteine + asnovolin K
  67060, rxn56230; Rhea 67060, 67061, 67062, 67063
2 H+ + Donor-H2 + asnovolin K <=> Sulfur-Acceptors + asnovolin A
  67064, rxn56231; Rhea 67064, 67065, 67066, 67067; not balanced as written (CI:-2)
2 H+ + Donor-H2 + chermesin D methyl ester <=> Sulfur-Acceptors + asnovolin J
  67068, rxn56232; Rhea 67068, 67069, 67070, 67071; not balanced as written (CI:-2)
S-Adenosyl-L-methionine + L-histidyl-[protein] <=> S-Adenosyl-homocysteine + H+ + N(pros)-methyl-L-histidyl-[protein]
  67076, rxn56233; Rhea 67076, 67077, 67078, 67079; not balanced as written (CPDFORMERROR)
2 O2 + 2-Oxoglutarate + asnovolin A => CO2 + Succinate + fumigatonoid A
  67096, rxn56238; Rhea 67096, 67097, 67098, 67099
fumigatonoid B <=> fumigatonoid C
  67100, rxn56239; Rhea 67100, 67101, 67102, 67103
O2 + 2-Oxoglutarate + fumigatonoid C => H2O + CO2 + Succinate + novofumigatonin
  67104, rxn56240; Rhea 67104, 67105, 67106, 67107
3 S-Adenosyl-L-methionine + L-lysyl(37)-[histone H3] <=> 3 S-Adenosyl-homocysteine + 3 H+ + N(6),N(6),N(6)-trimethyl-L-lysyl(37)-[histone H3]
  67108, rxn56241; Rhea 67108, 67109, 67110, 67111; not balanced as written (CPDFORMERROR)
S-Adenosyl-L-methionine + L-lysyl(37)-[histone H3] <=> S-Adenosyl-homocysteine + H+ + N(6)-methyl-L-lysyl(37)-[histone H3]
  67112, rxn56242; Rhea 67112, 67113, 67114, 67115; not balanced as written (CPDFORMERROR)
S-Adenosyl-L-methionine + N(6)-methyl-L-lysyl(37)-[histone H3] <=> S-Adenosyl-homocysteine + H+ + N(6),N(6)-dimethyl-L-lysyl(37)-[histone H3]
  67116, rxn56243; Rhea 67116, 67117, 67118, 67119; not balanced as written (CPDFORMERROR)
S-Adenosyl-L-methionine + N(6),N(6)-dimethyl-L-lysyl(37)-[histone H3] <=> S-Adenosyl-homocysteine + H+ + N(6),N(6),N(6)-trimethyl-L-lysyl(37)-[histone H3]
  67120, rxn56244; Rhea 67120, 67121, 67122, 67123; not balanced as written (CPDFORMERROR)
Lipid hydroperoxide + L-cysteinyl-[protein] <=> Alcohol + S-hydroxy-L-cysteinyl-[protein]
  67124, rxn56245; Rhea 67124, 67125, 67126, 67127; not balanced as written (CPDFORMERROR)
3 NADPH + 5 H+ + Malonyl-CoA + L-Pipecolate => 2 H2O + 3 NADP + CoA + CO2 + (1R,8aS)-octahydroindolizin-1-ol
  67128, rxn56246; Rhea 67128, 67129, 67130, 67131
3 NADPH + 5 H+ + Malonyl-CoA + L-Pipecolate => 2 H2O + 3 NADP + CoA + CO2 + (1S,8aS)-octahydroindolizin-1-ol
  67132, rxn56247; Rhea 67132, 67133, 67134, 67135
O2 + L-hydroxyarginine + L-cysteinyl-[NO transferase protein] <=> H2O + H+ + Citrulline + S-nitroso-L-cysteinyl-[NO transferase protein]
  67140, rxn56248; Rhea 67140, 67141, 67142, 67143; not balanced as written (CPDFORMERROR)
O2 + 2-Oxoglutarate + Jasmonate => CO2 + Succinate + E-12-hydroxyjasmonate
  67144, rxn56249; Rhea 67144, 67145, 67146, 67147
NADPH + 2 O2 + L-Arginine + L-cysteinyl-[NO transferase protein] <=> 2 H2O + NADP + Citrulline + S-nitroso-L-cysteinyl-[NO transferase protein]
  67148, rxn56250; Rhea 67148, 67149, 67150, 67151; not balanced as written (CPDFORMERROR)
L-cysteinyl-[protein] + S-nitroso-L-cysteinyl-[NO transferase protein] <=> S-nitroso-L-cysteinyl-[protein] + L-cysteinyl-[NO transferase protein]
  67152, rxn56251; Rhea 67152, 67153, 67154, 67155; not balanced as written (CPDFORMERROR)
H2O + 1-O-(1Z-hexadecenyl)-2-(9Z-octadecenoyl)-sn-glycero-3-phosphocholine => H+ + Oleate + 1-(1Z-hexadecenyl)-sn-glycero-3-phosphocholine
  67156, rxn56252; dG'0 -6.7 +/- 0.6 kcal/mol (eQuilibrator); Rhea 67156, 67157, 67158, 67159
O2 + H+ + HBr + FADH2 + melleolide F => 2 H2O + FAD + 6'-bromomelleolide F
  67164, rxn56253; Rhea 67164, 67165, 67166, 67167
2-Oxoglutarate + 3-Hydroxy-L-phenylalanine <=> L-Glutamate + 3-(3-hydroxyphenyl)pyruvate
  67168, rxn56254; dG'0 -1.6 +/- 0.5 kcal/mol (eQuilibrator); Rhea 67168, 67169, 67170, 67171
O2 + Primary fluorescent chlorophyll catabolite + reduced [NADPH--hemoprotein reductase] <=> Formate + 2 H+ + primary fluorescent dioxobilin-type chlorophyll catabolite + oxidized [NADPH--hemoprotein reductase]
  67172, rxn56255; Rhea 67172, 67173, 67174, 67175; not balanced as written (CPDFORMERROR)
H2O + primary fluorescent dioxobilin-type chlorophyll catabolite <=> H+ + Methanol + O13(4)-desmethyl pFDCC
  67176, rxn56256; Rhea 67176, 67177, 67178, 67179
ATP + Glycine + L-glutamyl-[protein] <=> ADP + Phosphate + H+ + glycyl-L-glutamyl-[protein]
  67180, rxn56257; Rhea 67180, 67181, 67182, 67183; not balanced as written (CPDFORMERROR)
ATP + Glycine + (glycyl)(n)-glycyl-L-glutamyl-[protein] <=> ADP + Phosphate + H+ + (glycyl)(n+1)-glycyl-L-glutamyl-[protein]
  67184, rxn56258; Rhea 67184, 67185, 67186, 67187; not balanced as written (CPDFORMERROR)
H2O + N-Acetylserotonin <=> Acetate + Serotonin
  67196, rxn56261; dG'0 -1.9 +/- 0.5 kcal/mol (eQuilibrator); Rhea 67196, 67197, 67198, 67199
H2O + N-acetyltyramine <=> Acetate + Tyramine
  67200, rxn56262; dG'0 -1.9 +/- 0.5 kcal/mol (eQuilibrator); Rhea 67200, 67201, 67202, 67203
H2O + N-acetyltryptamine <=> Acetate + Tryptamine
  67204, rxn56263; dG'0 -1.9 +/- 0.5 kcal/mol (eQuilibrator); Rhea 67204, 67205, 67206, 67207
O2 + (4E,8E)-10-(4-hydroxy-6-methoxy-7-methyl-3-oxo-1,3-dihydro-2-benzofuran-5-yl)-4,8-dimethyldeca-4,8-dienoyl-CoA => H2O2 + (2E,4E,8E)-10-(4-hydroxy-6-methoxy-7-methyl-3-oxo-1,3-dihydro-2-benzofuran-5-yl)-4,8-dimethyldeca-2,4,8-trienoyl-CoA
  67212, rxn56264; Rhea 67212, 67213, 67214, 67215
(4E,8E)-10-(4-hydroxy-6-methoxy-7-methyl-3-oxo-1,3-dihydro-2-benzofuran-5-yl)-(3R)-hydroxy-4,8-dimethyldeca-4,8-dienoyl-CoA <=> H2O + (2E,4E,8E)-10-(4-hydroxy-6-methoxy-7-methyl-3-oxo-1,3-dihydro-2-benzofuran-5-yl)-4,8-dimethyldeca-2,4,8-trienoyl-CoA
  67216, rxn56265; dG'0 0.6 +/- 0.4 kcal/mol (eQuilibrator); Rhea 67216, 67217, 67218, 67219
NAD + (4E,8E)-10-(4-hydroxy-6-methoxy-7-methyl-3-oxo-1,3-dihydro-2-benzofuran-5-yl)-(3R)-hydroxy-4,8-dimethyldeca-4,8-dienoyl-CoA <=> NADH + H+ + (4E,8E)-10-(4-hydroxy-6-methoxy-7-methyl-3-oxo-1,3-dihydro-2-benzofuran-5-yl)-3-oxo-4,8-dimethyldeca-4,8-dienoyl-CoA
  67220, rxn56266; dG'0 6.4 +/- 0.3 kcal/mol (eQuilibrator); Rhea 67220, 67221, 67222, 67223
Acetyl-CoA + (2E,6E)-8-(4-hydroxy-6-methoxy-7-methyl-3-oxo-1,3-dihydro-2-benzofuran-5-yl)-2,6-dimethylocta-2,6-dienoyl-CoA <=> CoA + (4E,8E)-10-(4-hydroxy-6-methoxy-7-methyl-3-oxo-1,3-dihydro-2-benzofuran-5-yl)-3-oxo-4,8-dimethyldeca-4,8-dienoyl-CoA
  67224, rxn56267; dG'0 7.4 +/- 0.4 kcal/mol (eQuilibrator); Rhea 67224, 67225, 67226, 67227
(6E)-8-(4-hydroxy-6-methoxy-7-methyl-3-oxo-1,3-dihydro-2-benzofuran-5-yl)-(3R)-hydroxy-2,6-dimethyloct-6-enoyl-CoA <=> H2O + (2E,6E)-8-(4-hydroxy-6-methoxy-7-methyl-3-oxo-1,3-dihydro-2-benzofuran-5-yl)-2,6-dimethylocta-2,6-dienoyl-CoA
  67228, rxn56268; dG'0 -0.2 +/- 0.5 kcal/mol (eQuilibrator); Rhea 67228, 67229, 67230, 67231
NAD + (6E)-8-(4-hydroxy-6-methoxy-7-methyl-3-oxo-1,3-dihydro-2-benzofuran-5-yl)-(3R)-hydroxy-2,6-dimethyloct-6-enoyl-CoA <=> NADH + H+ + (6E)-8-(4-hydroxy-6-methoxy-7-methyl-3-oxo-1,3-dihydro-2-benzofuran-5-yl)-3-oxo-2,6-dimethyloct-6-enoyl-CoA
  67232, rxn56269; dG'0 6.4 +/- 0.3 kcal/mol (eQuilibrator); Rhea 67232, 67233, 67234, 67235
Propionyl-CoA + mycophenolyl-CoA <=> CoA + (6E)-8-(4-hydroxy-6-methoxy-7-methyl-3-oxo-1,3-dihydro-2-benzofuran-5-yl)-3-oxo-2,6-dimethyloct-6-enoyl-CoA
  67236, rxn56270; Rhea 67236, 67237, 67238, 67239
H2O + NAD + 3-deoxyglucosone <=> NADH + 2 H+ + 2-keto-3-deoxygluconate
  67244, rxn56271; Rhea 67244, 67245, 67246, 67247
H2O + NAD + 4-hydroxy-2-nonenal => NADH + 2 H+ + (E)-4-hydroxynon-2-enoate
  67248, rxn56272; dG'0 -8.6 +/- 0.4 kcal/mol (eQuilibrator); Rhea 67248, 67249, 67250, 67251
H2O + NAD + Malonaldehyde => NADH + H+ + 3-Oxopropanoate
  67252, rxn56273; Rhea 67252, 67253, 67254, 67255
H2O + NAD + (E)-hept-2-enal => NADH + 2 H+ + (E)-hept-2-enoate
  67260, rxn56274; dG'0 -8.6 +/- 0.4 kcal/mol (eQuilibrator); Rhea 67260, 67261, 67262, 67263
ATP + 8 NADPH + 3 S-Adenosyl-L-methionine + 11 H+ + 8 Malonyl-CoA + 4-Hydroxy-4-methylglutamate => 6 H2O + 8 NADP + 8 CoA + 8 CO2 + PPi + AMP + 3 S-Adenosyl-homocysteine + (2S)-3-[(2S)-3,5-dioxo-4-[(2E,4R,6R,8E,10E,12E)-4,6,12-trimethyltetradeca-2,8,10,12-tetraenoyl]pyrrolidin-2-yl]-2-hydroxy-2-methylpropanoate
  67264, rxn56275; Rhea 67264, 67265, 67266, 67267
(2S)-3-[(2S)-3,5-dioxo-4-[(2E,4R,6R,8E,10E,12E)-4,6,12-trimethyltetradeca-2,8,10,12-tetraenoyl]pyrrolidin-2-yl]-2-hydroxy-2-methylpropanoate <=> sch 210972
  67268, rxn56276; Rhea 67268, 67269, 67270, 67271
H2O + 1'-[1-acyl-2-(9-hydroxy-(10E,12Z)-octadecadienoyl)-sn-glycero-3-phospho]-3'-[1,2-diacyl-sn-glycero-3-phospho]-glycerol <=> H+ + 9-OH-18:2-10t,12c + 1'-[1,2-diacyl-sn-glycero-3-phospho],3'-[1-acyl-sn-glycero-3-phospho]-glycerol
  67272, rxn56277; Rhea 67272, 67273, 67274, 67275
(2R,4S,6E,8E,10E)-1-(4-methoxy-5-methylidene-2-oxo-2,5-dihydrofuran-3-yl)-2,4-dimethyldodeca-6,8,10-triene-1,5-dione <=> (1R,3R,6S,7E,10S,12R)-17-methoxy-3,10,12-trimethyl-16-oxatricyclo[12.2.1.0(1,6)]heptadeca-4,7,14(17)-triene-9,13,15-trione
  67280, rxn56278; Rhea 67280, 67281, 67282, 67283
(2R,4S,6E,8E,10E)-1-(4-hydroxy-5-methylidene-2-oxo-2,5-dihydrofuran-3-yl)-2,4-dimethyldodeca-6,8,10-triene-1,5-dione <=> (1R,3R,6S,7E,10S,12R)-17-hydroxy-3,10,12-trimethyl-16-oxatricyclo[12.2.1.0(1,6)]heptadeca-4,7,14(17)-triene-9,13,15-trione
  67284, rxn56279; Rhea 67284, 67285, 67286, 67287
ATP + 9 NADPH + 4 S-Adenosyl-L-methionine + 12 H+ + 8 Malonyl-CoA + L-Leucine => 7 H2O + 9 NADP + 8 CoA + 8 CO2 + PPi + AMP + 4 S-Adenosyl-homocysteine + (5S)-5-(2-methylpropyl)-3-[(2E,6R,8E,10E,12E)-6,8,10,12-tetramethyltetradeca-2,8,10,12-tetraenoyl]-2,5-dihydro-1H-pyrrol-2-one
  67288, rxn56280; Rhea 67288, 67289, 67290, 67291
(5S)-5-(2-methylpropyl)-3-[(2E,6R,8E,10E,12E)-6,8,10,12-tetramethyltetradeca-2,8,10,12-tetraenoyl]-2,5-dihydro-1H-pyrrol-2-one <=> (3Z)-3-[(2E,6R,8E,10E,12E)-1-hydroxy-6,8,10,12-tetramethyltetradeca-2,8,10,12-tetraen-1-ylidene]-5-(2-methylpropyl)-2,3-dihydro-1H-pyrrol-2-one
  67292, rxn56281; dG'0 -9.4 +/- 0.6 kcal/mol (eQuilibrator); Rhea 67292, 67293, 67294, 67295
O2 + (3Z)-3-[(2E,6R,8E,10E,12E)-1-hydroxy-6,8,10,12-tetramethyltetradeca-2,8,10,12-tetraen-1-ylidene]-5-(2-methylpropyl)-2,3-dihydro-1H-pyrrol-2-one => H2O2 + (5Z)-5-(2-methylpropylidene)-3-[(2E,6R,8E,10E,12E)-6,8,10,12-tetramethyltetradeca-2,8,10,12-tetraenoyl]-2,5-dihydro-1H-pyrrol-2-one
  67296, rxn56282; Rhea 67296, 67297, 67298, 67299
(5S)-3-[(1S,2R,4aR,6R,8aS)-2-(but-2-en-2-yl)-3,4a,6-trimethyl-1,2,4a,5,6,7,8,8a-octahydronaphthalene-1-carbonyl]-5-(2-methylpropyl)-2,5-dihydro-1H-pyrrol-2-one <=> 3-{[(1S,2R,4aR,6R,8aS)-2-(but-2-en-2-yl)-3,4a,6-trimethyl-1,2,4a,5,6,7,8,8a-octahydronaphthalen-1-yl](hydroxy)methylidene}-5-(2-methylpropyl)-2,3-dihydro-1H-pyrrol-2-one
  67300, rxn56283; dG'0 -10.7 +/- 0.7 kcal/mol (eQuilibrator); Rhea 67300, 67301, 67302, 67303
O2 + 3-{[(1S,2R,4aR,6R,8aS)-2-(but-2-en-2-yl)-3,4a,6-trimethyl-1,2,4a,5,6,7,8,8a-octahydronaphthalen-1-yl](hydroxy)methylidene}-5-(2-methylpropyl)-2,3-dihydro-1H-pyrrol-2-one => H2O2 + myceliothermophin E
  67304, rxn56284; Rhea 67304, 67305, 67306, 67307
(5S)-5-(2-methylpropyl)-3-[(2E,6R,8E,10E,12E)-6,8,10,12-tetramethyltetradeca-2,8,10,12-tetraenoyl]-2,5-dihydro-1H-pyrrol-2-one => (5S)-3-[(1S,2R,4aR,6R,8aS)-2-(but-2-en-2-yl)-3,4a,6-trimethyl-1,2,4a,5,6,7,8,8a-octahydronaphthalene-1-carbonyl]-5-(2-methylpropyl)-2,5-dihydro-1H-pyrrol-2-one
  67308, rxn56285; Rhea 67308, 67309, 67310, 67311
(5Z)-5-(2-methylpropylidene)-3-[(2E,6R,8E,10E,12E)-6,8,10,12-tetramethyltetradeca-2,8,10,12-tetraenoyl]-2,5-dihydro-1H-pyrrol-2-one => myceliothermophin E
  67312, rxn56286; Rhea 67312, 67313, 67314, 67315
ATP + 8 NADPH + 3 S-Adenosyl-L-methionine + 11 H+ + 8 Malonyl-CoA + (2S,4R)-4-hydroxy-4-methylglutamate => 6 H2O + 8 NADP + 8 CoA + 8 CO2 + PPi + AMP + 3 S-Adenosyl-homocysteine + (2R)-3-[(2S)-3,5-dioxo-4-[(2E,4R,6R,8E,10E,12E)-4,6,12-trimethyltetradeca-2,8,10,12-tetraenoyl]pyrrolidin-2-yl]-2-hydroxy-2-methylpropanoate
  67316, rxn56287; Rhea 67316, 67317, 67318, 67319
(2R)-3-[(2S)-3,5-dioxo-4-[(2E,4R,6R,8E,10E,12E)-4,6,12-trimethyltetradeca-2,8,10,12-tetraenoyl]pyrrolidin-2-yl]-2-hydroxy-2-methylpropanoate <=> sch 210971
  67320, rxn56288; Rhea 67320, 67321, 67322, 67323
ATP + 8 NADPH + 2 S-Adenosyl-L-methionine + Acetyl-CoA + L-Serine + 12 H+ + 7 Malonyl-CoA => 6 H2O + 8 NADP + 8 CoA + 7 CO2 + PPi + AMP + 2 S-Adenosyl-homocysteine + (5S)-3-[(2E,6R,8E,10E,12E)-2,6-dimethyltetradeca-2,8,10,12-tetraenoyl]-5-(hydroxymethyl)pyrrolidine-2,4-dione
  67324, rxn56289; Rhea 67324, 67325, 67326, 67327
(5S)-3-[(2E,6R,8E,10E,12E)-2,6-dimethyltetradeca-2,8,10,12-tetraenoyl]-5-(hydroxymethyl)pyrrolidine-2,4-dione => H+ + trichosetin
  67328, rxn56290; Rhea 67328, 67329, 67330, 67331
H2O + NAD + (2Z,4E,6E,8E)-3,7-dimethyl-9-(2,6,6-trimethylcyclohex-1-en-1-yl)nona-2,4,6,8-tetraenal => NADH + 2 H+ + 13-cis-retinoate
  67332, rxn56291; dG'0 -8.6 +/- 0.4 kcal/mol (eQuilibrator); Rhea 67332, 67333, 67334, 67335
Malonyl-CoA + Kaempferol 3-O-glucoside <=> CoA + kaempferol 3-O-(6-O-malonyl-beta-D-glucoside)
  67336, rxn56292; dG'0 0.0 +/- 0.6 kcal/mol (eQuilibrator); Rhea 67336, 67337, 67338, 67339
Malonyl-CoA + glucosyl 3-quercetin => CoA + Quercetin 3-O-malonylglucoside
  67340, rxn56293; dG'0 0.0 +/- 0.6 kcal/mol (eQuilibrator); Rhea 67340, 67341, 67342, 67343
Malonyl-CoA + kaempferol 7-O-glucoside <=> CoA + kaempferol 7-O-(6-O-malonyl-beta-D-glucoside)
  67344, rxn56294; dG'0 0.3 +/- 0.6 kcal/mol (eQuilibrator); Rhea 67344, 67345, 67346, 67347
Malonyl-CoA + Rhapontin <=> CoA + 6-O-malonyl-rhaponticin
  67352, rxn56295; dG'0 0.7 +/- 0.6 kcal/mol (eQuilibrator); Rhea 67352, 67353, 67354, 67355
Malonyl-CoA + Prunin <=> CoA + (2S)-naringenin 7-O-(6-O-malonyl-beta-D-glucoside)
  67356, rxn56296; dG'0 0.7 +/- 0.6 kcal/mol (eQuilibrator); Rhea 67356, 67357, 67358, 67359
H2O + L-threonyl-L-threonine => 2 L-Threonine
  67360, rxn56297; Rhea 67360, 67361, 67362, 67363
H2O + L-threonyl-L-serine <=> L-Serine + L-Threonine
  67364, rxn56298; Rhea 67364, 67365, 67366, 67367
H2O + N-acetyl-L-glutamine <=> Acetate + L-Glutamine
  67368, rxn56299; dG'0 -0.7 +/- 1.7 kcal/mol (dGPredictor); Rhea 67368, 67369, 67370, 67371
H2O + L-seryl-L-threonine <=> L-Serine + L-Threonine
  67372, rxn56300; Rhea 67372, 67373, 67374, 67375
H2O + glycyl-L-histidine <=> Glycine + H+ + L-Histidine
  67376, rxn56301; Rhea 67376, 67377, 67378, 67379
H2O + L-alanyl-L-cysteine <=> L-Alanine + L-Cysteine
  67380, rxn56302; Rhea 67380, 67381, 67382, 67383
O2 + 5beta-Cholestane-3alpha,7alpha-diol + reduced [NADPH--hemoprotein reductase] <=> H2O + H+ + 5beta-cholestane-3alpha,7alpha,25-triol + oxidized [NADPH--hemoprotein reductase]
  67384, rxn56303; Rhea 67384, 67385, 67386, 67387; not balanced as written (CPDFORMERROR)
H2O + 2-oxo-ATP => PPi + H+ + 2-oxo-AMP
  67392, rxn56304; dG'0 -9.5 +/- 1.6 kcal/mol (dGPredictor); Rhea 67392, 67393, 67394, 67395
O2 + 3alpha,7alpha,12alpha-Trihydroxycoprostane + reduced [NADPH--hemoprotein reductase] <=> H2O + H+ + 5beta-cholestane-3alpha,7alpha,12alpha,25-tetrol + oxidized [NADPH--hemoprotein reductase]
  67396, rxn56305; Rhea 67396, 67397, 67398, 67399; not balanced as written (CPDFORMERROR)
Farnesyldiphosphate => PPi + allo-aromadendrene
  67400, rxn56306; Rhea 67400, 67401, 67402, 67403
2 O2 + gamma-Terpinene + 2 reduced [NADPH--hemoprotein reductase] <=> 3 H2O + 2 H+ + Carvacrol + 2 oxidized [NADPH--hemoprotein reductase]
  67404, rxn56307; Rhea 67404, 67405, 67406, 67407; not balanced as written (CPDFORMERROR)
2 O2 + gamma-Terpinene + 2 reduced [NADPH--hemoprotein reductase] <=> 3 H2O + 2 H+ + Thymol + 2 oxidized [NADPH--hemoprotein reductase]
  67408, rxn56308; Rhea 67408, 67409, 67410, 67411; not balanced as written (CPDFORMERROR)
2 O2 + alpha-Terpinene + 2 reduced [NADPH--hemoprotein reductase] <=> 3 H2O + 2 H+ + Carvacrol + 2 oxidized [NADPH--hemoprotein reductase]
  67412, rxn56309; Rhea 67412, 67413, 67414, 67415; not balanced as written (CPDFORMERROR)
O2 + (+)-Limonene + reduced [NADPH--hemoprotein reductase] <=> H2O + H+ + (1R,6S)-isopiperitenol + oxidized [NADPH--hemoprotein reductase]
  67416, rxn56310; Rhea 67416, 67417, 67418, 67419; not balanced as written (CPDFORMERROR)
H2O + a glycerophospholipid <=> Carboxylic acid + a 1-acyl-sn-glycero-3-phospholipid
  67420, rxn56311; Rhea 67420, 67421, 67422, 67423
H2O + a glycerophospholipid <=> Carboxylic acid + 1-Lyso-phospholipids
  67424, rxn56312; Rhea 67424, 67425, 67426, 67427
H2O + Phosphatidylglycerol <=> Carboxylic acid + 2-acyl-sn-glycero-3-phospho-(1'-sn-glycerol)
  67428, rxn56313; Rhea 67428, 67429, 67430, 67431
1-Oleoylglycerophosphocholine + 1,2-(9Z,12Z-octadecadienoyl)-sn-glycero-3-phosphocholine <=> 1-Linoleoylglycerophosphocholine + 1-(9Z-octadecenoyl)-2-(9Z,12Z-octadecadienoyl)-sn-glycero-3-phosphocholine
  67432, rxn56314; dG'0 -0.0 +/- 0.0 kcal/mol (eQuilibrator); Rhea 67432, 67433, 67434, 67435
1,2-(9Z,12Z-octadecadienoyl)-sn-glycero-3-phosphocholine + 1-14:0-2-lysophosphatidylcholine <=> 1-Linoleoylglycerophosphocholine + 1-tetradecanoyl-2-(9Z,12Z-octadecadienoyl)-sn-glycero-3-phosphocholine
  67436, rxn56315; dG'0 0.0 +/- 0.0 kcal/mol (eQuilibrator); Rhea 67436, 67437, 67438, 67439
an (R)-2-hydroxy-long-chain-fatty acyl-CoA <=> Formyl-CoA + RCHO
  67444, rxn56316; Rhea 67444, 67445, 67446, 67447
Formyl-CoA + heptadecanal => (R)-2-hydroxy-stearoyl-CoA
  67448, rxn56317; Rhea 67448, 67449, 67450, 67451
H2O + a 4-O-methyl-alpha-D-glucuronosyl ester derivative <=> Alcohol + H+ + GLUCURONOXYLAN-4-O-METHYL-D-GLUCURONATE
  67452, rxn56318; Rhea 67452, 67453, 67454, 67455
1,2-(9Z,12Z-octadecadienoyl)-sn-glycero-3-phosphocholine + 1'-[1,2-di-(9Z,12Z-octadecadienoyl)-sn-glycero-3-phospho]-3'-[1-(9Z,12Z-octadecadienoyl)-sn-glycero-3-phospho]-glycerol <=> 1-Linoleoylglycerophosphocholine + 1',3'-bis-[1,2-di-(9Z,12Z-octadecadienoyl)-sn-glycero-3-phospho]-glycerol
  67456, rxn56319; dG'0 -0.0 +/- 0.0 kcal/mol (eQuilibrator); Rhea 67456, 67457, 67458, 67459
D-Malate + Sulfur-Acceptors <=> Oxaloacetate + 2 H+ + Donor-H2
  67460, rxn56320; Rhea 67460, 67461, 67462, 67463; not balanced as written (CI:2)
H2O + Propionyl-CoA => Adenosine 3-5-bisphosphate + 2 H+ + propanoyl-4'-phosphopantetheine
  67464, rxn56321; Rhea 67464, 67465, 67466, 67467
H2O + Malonyl-CoA => Adenosine 3-5-bisphosphate + 2 H+ + malonyl-4'-phosphopantetheine
  67468, rxn56322; dG'0 -9.3 +/- 0.7 kcal/mol (eQuilibrator); Rhea 67468, 67469, 67470, 67471
H2O + Succinyl-CoA => Adenosine 3-5-bisphosphate + 2 H+ + succinyl-4'-phosphopantetheine
  67472, rxn56323; Rhea 67472, 67473, 67474, 67475
L-Glutamate + DMAPP => PPi + prekainate
  67476, rxn56324; MetaCyc RXN-20850; Rhea 67476, 67477, 67478, 67479
O2 + 2-Oxoglutarate + prekainate => H2O + CO2 + Succinate + Kainic acid
  67480, rxn56325; MetaCyc RXN-20851; Rhea 67480, 67481, 67482, 67483
H2O + a 5'-end (N(7)-methyl 5'-triphosphoguanosine)-ribonucleoside in mRNA <=> 2 H+ + 7-Methylguanosine 5'-diphosphate + a 5'-end phospho-ribonucleoside in mRNA
  67484, rxn56326; Rhea 67484, 67485, 67486, 67487; not balanced as written (CPDFORMERROR)
1-14:0-2-lysophosphatidylcholine + 1',3'-bis-[1,2-di-(9Z,12Z-octadecadienoyl)-sn-glycero-3-phospho]-glycerol <=> 1'-[1,2-di-(9Z,12Z-octadecadienoyl)-sn-glycero-3-phospho]-3'-[1-(9Z,12Z-octadecadienoyl)-sn-glycero-3-phospho]-glycerol + 1-tetradecanoyl-2-(9Z,12Z-octadecadienoyl)-sn-glycero-3-phosphocholine
  67488, rxn56327; dG'0 0.0 +/- 0.0 kcal/mol (eQuilibrator); Rhea 67488, 67489, 67490, 67491
H2O + a 5'-end FAD-phospho-ribonucleoside in mRNA <=> FAD + H+ + a 5'-end phospho-ribonucleoside in mRNA
  67492, rxn56328; Rhea 67492, 67493, 67494, 67495; not balanced as written (CPDFORMERROR)
H2O + a 5'-end CoA-ribonucleoside in mRNA <=> H+ + Dephospho-CoA + a 5'-end phospho-ribonucleoside in mRNA
  67496, rxn56329; Rhea 67496, 67497, 67498, 67499; not balanced as written (CPDFORMERROR)
1,2-(9Z,12Z,15Z-octadecatrienoyl)-sn-glycero-3-phosphocholine + 1-14:0-2-lysophosphatidylcholine <=> 1-(9Z,12Z,15Z-octadecatrienoyl)-sn-glycero-3-phosphocholine + 1-tetradecanoyl-2-(9Z,12Z,15Z-octadecatrienoyl)-sn-glycero-3-phosphocholine
  67500, rxn56330; dG'0 0.0 +/- 0.0 kcal/mol (eQuilibrator); Rhea 67500, 67501, 67502, 67503
1-18:0-2-18:1-phosphatidylcholine + 1-nonadecanoyl-sn-glycero-3-phosphocholine <=> 1-18:0-lysoPC + 1-nonadecanoyl-2-(9Z-octadecenoyl)-sn-glycero-3-phosphocholine
  67504, rxn56331; dG'0 -0.0 +/- 0.0 kcal/mol (eQuilibrator); Rhea 67504, 67505, 67506, 67507
1-nonadecanoyl-sn-glycero-3-phosphocholine + 1-(9Z)-octadecenoyl-2-octadecanoyl-sn-glycero-3-phosphocholine <=> 1-nonadecanoyl-2-(9Z-octadecenoyl)-sn-glycero-3-phosphocholine + 2-octadecanoyl-sn-glycero-3-phosphocholine
  67508, rxn56332; dG'0 1.0 +/- 0.1 kcal/mol (eQuilibrator); Rhea 67508, 67509, 67510, 67511
1-nonadecanoyl-sn-glycero-3-phosphocholine + 1',3'-bis-[1,2-di-(9Z,12Z-octadecadienoyl)-sn-glycero-3-phospho]-glycerol <=> 1-nonadecanoyl-2-(9Z,12Z-octadecadienoyl)-sn-glycero-3-phosphocholine + 1'-[1,2-di-(9Z,12Z-octadecadienoyl)-sn-glycero-3-phospho]-3'-[1-(9Z,12Z-octadecadienoyl)-sn-glycero-3-phospho]-glycerol
  67512, rxn56333; dG'0 0.0 +/- 0.0 kcal/mol (eQuilibrator); Rhea 67512, 67513, 67514, 67515
1,2-di-(9Z-octadecenoyl)-sn-glycero-3-phospho-(1'-sn-glycerol) + 1-nonadecanoyl-sn-glycero-3-phosphocholine <=> 1-(9Z-octadecenoyl)-sn-glycero-3-phospho-(1'-sn-glycerol) + 1-nonadecanoyl-2-(9Z-octadecenoyl)-sn-glycero-3-phosphocholine
  67516, rxn56334; dG'0 -0.0 +/- 0.0 kcal/mol (eQuilibrator); Rhea 67516, 67517, 67518, 67519
1-nonadecanoyl-sn-glycero-3-phosphocholine + 1',3'-bis[1,2-di-(9Z-octadecenoyl)-sn-glycero-3-phospho]-glycerol <=> 1-nonadecanoyl-2-(9Z-octadecenoyl)-sn-glycero-3-phosphocholine + 1'-[1,2-di-(9Z-octadecenoyl)-sn-glycero-3-phospho]-3'-[1-(9Z-octadecenoyl)-sn-glycero-3-phospho]-glycerol
  67520, rxn56335; dG'0 -0.0 +/- 0.0 kcal/mol (eQuilibrator); Rhea 67520, 67521, 67522, 67523
H2O + 4,8-dimethylnonanoyl-CoA => Adenosine 3-5-bisphosphate + 2 H+ + S-(4,8-dimethylnonanoyl)-4'-phosphopantetheine
  67524, rxn56336; dG'0 -10.6 +/- 0.7 kcal/mol (eQuilibrator); Rhea 67524, 67525, 67526, 67527
H2O + (6Z)-octenoyl-CoA => Adenosine 3-5-bisphosphate + 2 H+ + S-(6Z-octenoyl)-4'-phosphopantetheine
  67528, rxn56337; dG'0 -10.6 +/- 0.7 kcal/mol (eQuilibrator); Rhea 67528, 67529, 67530, 67531
H2O + alpha-Linolenoyl-CoA => Adenosine 3-5-bisphosphate + 2 H+ + S-(9Z,12Z,15Z-octadecatrienoyl)-4'-phosphopantetheine
  67532, rxn56338; dG'0 -10.6 +/- 0.7 kcal/mol (eQuilibrator); Rhea 67532, 67533, 67534, 67535
H2O + Linoleoyl-CoA => Adenosine 3-5-bisphosphate + 2 H+ + S-(9Z,12Z-octadecadienoyl)-4'-phosphopantetheine
  67536, rxn56339; dG'0 -10.6 +/- 0.7 kcal/mol (eQuilibrator); Rhea 67536, 67537, 67538, 67539
H2O + 16:1-delta9-CoA => Adenosine 3-5-bisphosphate + 2 H+ + S-(9Z-hexadecenoyl)-4'-phosphopantetheine
  67540, rxn56340; dG'0 -10.6 +/- 0.7 kcal/mol (eQuilibrator); Rhea 67540, 67541, 67542, 67543
H2O + (9Z)-tetradecenoyl-CoA => Adenosine 3-5-bisphosphate + 2 H+ + S-(9Z-tetradecenoyl)-4'-phosphopantetheine
  67544, rxn56341; dG'0 -10.6 +/- 0.7 kcal/mol (eQuilibrator); Rhea 67544, 67545, 67546, 67547
H2O + [protein]-C-terminal L-amino acid-glycyl-phosphatidylethanolamide <=> a 1,2-diacyl-sn-glycero-3-phosphoethanolamine + [protein]-C-terminal L-amino acid-glycine
  67548, rxn56342; Rhea 67548, 67549, 67550, 67551; not balanced as written (CPDFORMERROR)
3-phosphoadenylylsulfate + Cholate <=> Adenosine 3-5-bisphosphate + H+ + cholate 7-sulfate
  67552, rxn56343; Rhea 67552, 67553, 67554, 67555
Adenosine 3-5-bisphosphate + H+ + glycocholate 7-sulfate => 3-phosphoadenylylsulfate + Glycocholate
  67556, rxn56344; Rhea 67556, 67557, 67558, 67559
Adenosine 3-5-bisphosphate + H+ + taurocholate 7-sulfate => 3-phosphoadenylylsulfate + Taurocholate
  67560, rxn56345; Rhea 67560, 67561, 67562, 67563
3-phosphoadenylylsulfate + Chenodiol <=> Adenosine 3-5-bisphosphate + H+ + chenodeoxycholate 7-sulfate
  67564, rxn56346; Rhea 67564, 67565, 67566, 67567
Adenosine 3-5-bisphosphate + H+ + taurochenodeoxycholate 7-sulfate => 3-phosphoadenylylsulfate + Taurochenodeoxycholate
  67568, rxn56347; Rhea 67568, 67569, 67570, 67571
3-phosphoadenylylsulfate + alpha-Muricholate <=> Adenosine 3-5-bisphosphate + H+ + alpha-muricholate 7-sulfate
  67572, rxn56348; Rhea 67572, 67573, 67574, 67575
H2O + [protein]-C-terminal L-amino acid-glycyl-phosphatidylserine <=> L-1-PHOSPHATIDYL-SERINE + [protein]-C-terminal L-amino acid-glycine
  67576, rxn56349; Rhea 67576, 67577, 67578, 67579; not balanced as written (CPDFORMERROR)
Adenosine 3-5-bisphosphate + H+ + tauro-alpha-muricholate 7-sulfate => 3-phosphoadenylylsulfate + tauro-alpha-muricholate
  67580, rxn56350; Rhea 67580, 67581, 67582, 67583
1,2-(9Z,12Z-octadecadienoyl)-sn-glycero-3-phosphoethanolamine + 1-14:0-2-lysophosphatidylcholine <=> 1-(9Z,12Z-octadecadienoyl)-sn-glycero-3-phosphoethanolamine + 1-tetradecanoyl-2-(9Z,12Z-octadecadienoyl)-sn-glycero-3-phosphocholine
  67584, rxn56351; dG'0 0.0 +/- 0.0 kcal/mol (eQuilibrator); Rhea 67584, 67585, 67586, 67587
H2O + a 5'-end FAD-phospho-ribonucleoside in mRNA <=> FMN + 2 H+ + a 5'-end phospho-adenosine-phospho-ribonucleoside in mRNA
  67588, rxn56352; Rhea 67588, 67589, 67590, 67591; not balanced as written (CPDFORMERROR)
H2O + a 5'-end CoA-ribonucleoside in mRNA <=> 2 H+ + Phosphopantetheine + a 5'-end phospho-adenosine-phospho-ribonucleoside in mRNA
  67592, rxn56353; Rhea 67592, 67593, 67594, 67595; not balanced as written (CPDFORMERROR)
strcoa + heptadecasphing-4-enine <=> CoA + H+ + N-octadecanoyl-heptadecasphing-4-enine
  67596, rxn56354; dG'0 -6.7 +/- 0.5 kcal/mol (eQuilibrator); Rhea 67596, 67597, 67598, 67599
H2O + O(6)-methyl-dGTP => PPi + H+ + O(6)-methyl-dGMP
  67600, rxn56355; dG'0 -9.5 +/- 1.6 kcal/mol (dGPredictor); Rhea 67600, 67601, 67602, 67603; not balanced as written (MI:-:2/H:-1|CI:-1)
H2O + N(6)-methyl-dATP => PPi + 2 H+ + N(6)-methyl-dAMP
  67604, rxn56356; dG'0 -10.1 +/- 1.9 kcal/mol (dGPredictor); Rhea 67604, 67605, 67606, 67607
H2O + N(6)-methyl-ATP => PPi + 2 H+ + N(6)-methyl-AMP
  67608, rxn56357; dG'0 -10.1 +/- 1.9 kcal/mol (dGPredictor); Rhea 67608, 67609, 67610, 67611
H2O + a 5'-end (N(2),N(2),N(7)-trimethyl 5'-triphosphoguanosine)-(ribonucleoside) in mRNA <=> 2 H+ + N(2),N(2),N(7)-trimethyl-GDP + a 5'-end phospho-ribonucleoside in mRNA
  67612, rxn56358; Rhea 67612, 67613, 67614, 67615; not balanced as written (CPDFORMERROR)
S-Adenosyl-L-methionine + a 5'-end (N(7)-methyl 5'-triphosphoguanosine)-ribonucleoside in mRNA <=> S-Adenosyl-homocysteine + H+ + a 5'-end (N(2),N(7)-dimethyl 5'-triphosphoguanosine)-ribonucleoside in mRNA
  67620, rxn56359; Rhea 67620, 67621, 67622, 67623; not balanced as written (CPDFORMERROR)
S-Adenosyl-L-methionine + a 5'-end (N(2),N(7)-dimethyl 5'-triphosphoguanosine)-ribonucleoside in mRNA <=> S-Adenosyl-homocysteine + H+ + a 5'-end (N(2),N(2),N(7)-trimethyl 5'-triphosphoguanosine)-(ribonucleoside) in mRNA
  67624, rxn56360; Rhea 67624, 67625, 67626, 67627; not balanced as written (CPDFORMERROR)
ATP + L-Aspartate + dGMP <=> ADP + Phosphate + 2 H+ + (2S)-2-amino-2'-deoxyadenylo-succinate
  67628, rxn56361; MetaCyc RXN-22496; Rhea 67628, 67629, 67630, 67631
(2S)-2-amino-2'-deoxyadenylo-succinate <=> Fumarate + dZMP
  67636, rxn56363; MetaCyc RXN-22497; Rhea 67636, 67637, 67638, 67639
ATP + dZMP <=> ADP + dZDP
  67640, rxn56364; dG'0 -0.4 +/- 1.5 kcal/mol (dGPredictor); MetaCyc RXN-22498; Rhea 67640, 67641, 67642, 67643
ATP + dZDP <=> ADP + dZTP
  67644, rxn56365; dG'0 1.6 +/- 0.4 kcal/mol (eQuilibrator); MetaCyc RXN-22499; Rhea 67644, 67645, 67646, 67647
H2O + dATP => Triphosphate + Deoxyadenosine
  67648, rxn56366; Rhea 67648, 67649, 67650, 67651
H2O + dADP => PPi + Deoxyadenosine
  67652, rxn56367; dG'0 -6.2 +/- 1.5 kcal/mol (dGPredictor); Rhea 67652, 67653, 67654, 67655
NADPH + 2 Fe(III)-[cytochrome c] <=> NADP + H+ + 2 Fe(II)-[cytochrome c]
  67656, rxn56368; Rhea 67656, 67657, 67658, 67659; not balanced as written (CPDFORMERROR)
O2 + 2 H+ + CPD-17404 + 2 Fe(II)-[cytochrome b5] <=> 2 H2O + a (8Z,11Z)-eicosadienoyl-containing glycerolipid + 2 Fe(III)-[cytochrome b5]
  67660, rxn56369; Rhea 67660, 67661, 67662, 67663; not balanced as written (CPDFORMERROR)
H2O + [protein]-C-terminal L-amino acid-glycyl-phosphatidylethanolamide <=> 1,2-diacyl-sn-glycero-3-phosphoethanolamine-N-glycine + [protein]-C-terminal L--amino acid
  67664, rxn56370; Rhea 67664, 67665, 67666, 67667; not balanced as written (CPDFORMERROR)
a 1-acyl-sn-glycero-3-phosphocholine + a 1,2-diacyl-sn-glycero-3-phosphoethanolamine <=> a 1,2-diacyl-sn-glycero-3-phosphocholine + a 1-acyl-sn-glycero-3-phosphoethanolamine
  67668, rxn56371; Rhea 67668, 67669, 67670, 67671
a 1-acyl-sn-glycero-3-phosphocholine + a 1,2-diacyl-sn-glycero-3-phosphate <=> 1-Acyl-sn-glycerol 3-phosphate + a 1,2-diacyl-sn-glycero-3-phosphocholine
  67672, rxn56372; Rhea 67672, 67673, 67674, 67675; not balanced as written (MI:C:17/H:33/R:-1)
Phosphatidylglycerol + a 1-acyl-sn-glycero-3-phosphocholine <=> a 1,2-diacyl-sn-glycero-3-phosphocholine + 1-acyl-sn-glycero-3-phospho-(1'-sn-glycerol)
  67676, rxn56373; Rhea 67676, 67677, 67678, 67679
H2O + 16-carboxy-hexadecanoyl-CoA => CoA + H+ + Hexadecanedioate
  67696, rxn56376; dG'0 -6.7 +/- 1.5 kcal/mol (dGPredictor); Rhea 67696, 67697, 67698, 67699
NADPH + 2 oxidized [2Fe-2S]-[protein] <=> NADP + H+ + 2 reduced [2Fe-2S]-[protein]
  67716, rxn56379; Rhea 67716, 67717, 67718, 67719; not balanced as written (CPDFORMERROR)
DNA(N) + dZTP <=> PPi + DNA(n)-Z
  67728, rxn56381; Rhea 67728, 67729, 67730, 67731; not balanced as written (CPDFORMERROR)
uridylyl-uridylyl-ribonucleotide-RNA <=> a 5'-end dephospho-ribonucleoside-RNA + a 3'-end uridylyl-2',3'-cyclophospho-uridine-RNA
  67732, rxn56382; Rhea 67732, 67733, 67734, 67735; not balanced as written (CPDFORMERROR)
N-Acetyl-alpha-neuraminate <=> aceneuramate
  67736, rxn56383; dG'0 0.5 +/- 0.4 kcal/mol (eQuilibrator); MetaCyc RXN-22511; Rhea 67736, 67737, 67738, 67739
N-Acetyl-beta-neuraminate <=> aceneuramate
  67740, rxn56384; dG'0 0.5 +/- 0.4 kcal/mol (eQuilibrator); MetaCyc RXN0-7389; Rhea 67740, 67741, 67742, 67743
H2O + 1-O-alkyl-2-acyl-sn-glycero-3-phospho-(1'-myo-inositol-5'-phosphate) <=> Phosphate + 1-O-alkyl-2-acyl-sn-glycero-3-phospho-1D-myo-inositol
  67744, rxn56385; Rhea 67744, 67745, 67746, 67747
1-Acyl-sn-glycerol 3-phosphate + Phosphatidylglycerol <=> a 1,2-diacyl-sn-glycero-3-phosphate + 1-acyl-sn-glycero-3-phospho-(1'-sn-glycerol)
  67748, rxn56386; Rhea 67748, 67749, 67750, 67751; not balanced as written (MI:C:-17/H:-33/R:1)
1-Acyl-sn-glycerol 3-phosphate + 1-hexadecanoyl-2-(9Z,12Z-octadecadienoyl)-sn-glycero-3-phospho-(1'-sn-glycerol) <=> 1-(9Z-octadecenoyl)-2-(9Z, 12Z-octadecadienoyl)-sn-glycero-3-phosphate + 1-acyl-sn-glycero-3-phosphoglycerol (n-C16:0)
  67752, rxn56387; dG'0 0.0 +/- 0.0 kcal/mol (eQuilibrator); Rhea 67752, 67753, 67754, 67755
1-Palmitoylglycerophosphocholine + 1'-[1,2-di-(9Z-octadecenoyl)-sn-glycero-3-phospho]-3'-[1-(9Z-octadecenoyl)-2-hexadecanoyl-sn-glycero-3-phospho]-glycerol <=> 1,2-dihexadecanoyl-sn-glycero-3-phosphocholine + 1'-[1,2-di-(9Z-octadecenoyl)-sn-glycero-3-phospho]-3'-[1-(9Z-octadecenoyl)-sn-glycero-3-phospho]-glycerol
  67756, rxn56388; dG'0 0.0 +/- 0.0 kcal/mol (eQuilibrator); Rhea 67756, 67757, 67758, 67759
1-(9Z-hexadecenoyl)-sn-glycero-3-phosphocholine + 1'-[1,2-di-(9Z-octadecenoyl)-sn-glycero-3-phospho]-3'-[1-(9Z-octadecenoyl)-2-(9Z-hexadecenoyl)-sn-glycero-3-phospho]-glycerol <=> 1'-[1,2-di-(9Z-octadecenoyl)-sn-glycero-3-phospho]-3'-[1-(9Z-octadecenoyl)-sn-glycero-3-phospho]-glycerol + 1,2-di-(9Z-hexadecenoyl)-sn-glycero-3-phosphocholine
  67760, rxn56389; dG'0 0.0 +/- 0.0 kcal/mol (eQuilibrator); Rhea 67760, 67761, 67762, 67763
1-Oleoylglycerophosphocholine + 1',3'-bis[1,2-di-(9Z-octadecenoyl)-sn-glycero-3-phospho]-glycerol <=> 1,2-(9Z-octadecenoyl)-sn-glycero-3-phosphocholine + 1'-[1,2-di-(9Z-octadecenoyl)-sn-glycero-3-phospho]-3'-[1-(9Z-octadecenoyl)-sn-glycero-3-phospho]-glycerol
  67764, rxn56390; dG'0 0.0 +/- 0.0 kcal/mol (eQuilibrator); Rhea 67764, 67765, 67766, 67767
1-Linoleoylglycerophosphocholine + 1'-[1,2-di-(9Z-octadecenoyl)-sn-glycero-3-phospho]-3'-[1-(9Z-octadecenoyl)-2-(9Z,12Z-octadecadienoyl)-sn-glycero-3-phospho]-glycerol <=> 1,2-(9Z,12Z-octadecadienoyl)-sn-glycero-3-phosphocholine + 1'-[1,2-di-(9Z-octadecenoyl)-sn-glycero-3-phospho]-3'-[1-(9Z-octadecenoyl)-sn-glycero-3-phospho]-glycerol
  67768, rxn56391; dG'0 0.0 +/- 0.0 kcal/mol (eQuilibrator); Rhea 67768, 67769, 67770, 67771
H2O + a 5'-end 5'-monophospho-ribonucleoside-RNA <=> Phosphate + a 5'-end dephospho-ribonucleoside-RNA
  67772, rxn56392; Rhea 67772, 67773, 67774, 67775; not balanced as written (CPDFORMERROR)
H2O + a 5'-end 5'-monophospho-2'-deoxyribonucleoside-DNA <=> Phosphate + a 5'-end dephospho-2'-deoxyribonucleoside-DNA
  67776, rxn56393; Rhea 67776, 67777, 67778, 67779; not balanced as written (CPDFORMERROR)
1-Palmitoylglycerophosphocholine + 1'-[1,2-di-(9Z-octadecenoyl)-sn-glycero-3-phospho]-3'-[1-(9Z-octadecenoyl)-2-(9Z-hexadecenoyl)-sn-glycero-3-phospho]-glycerol <=> 1-hexadecanoyl-2-(9Z-hexadecenoyl)-sn-glycero-3-phosphocholine + 1'-[1,2-di-(9Z-octadecenoyl)-sn-glycero-3-phospho]-3'-[1-(9Z-octadecenoyl)-sn-glycero-3-phospho]-glycerol
  67780, rxn56394; dG'0 0.0 +/- 0.0 kcal/mol (eQuilibrator); Rhea 67780, 67781, 67782, 67783